Organism: Mus musculus
Source: miRTarBase
Content: experimentally tested microRNA to target interactions; genes are those of the organism named

Weak evidence from HITS-CLIP, PMID 21258322 (8):
- Zmat3 (zinc finger matrin type 3)
- Mtcl2 (microtubule crosslinking factor 2)
- Bach2 (BTB and CNC homology, basic leucine zipper transcription factor 2)
- Dicer1 (dicer 1, ribonuclease type III)
- Thap2 (THAP domain containing, apoptosis associated protein 2)
- Luc7l2 (LUC7-like 2 (S. cerevisiae))
- Ecm2 (extracellular matrix protein 2, female organ and adipocyte specific)
- Gnl3l (guanine nucleotide binding protein nucleolar 3 like)

Weak evidence from HITS-CLIP, PMID 23142080 (1):
- Nedd4l (neural precursor cell expressed, developmentally down-regulated gene 4-like)

microRNA: mmu-miR-5126
